Organism: Porphyromonas gingivalis (strain ATCC BAA-308 / W83)

Sub-pathway: CoA from (R)-pantothenate
Step 1 of 5: Type III pantothenate kinase, gene coaX (PG_0447), UniProt Q7MWY2, EC 2.7.1.33
  (R)-pantothenate + ATP = (R)-4'-phosphopantothenate + ADP + H(+) [RHEA:16373]
  Cofactors: NH4(+), K(+)
  Location: Cytoplasm
  Function: Catalyzes the phosphorylation of pantothenate (Pan), the first step in CoA biosynthesis.
  Evidence for the pathway: by sequence model
Step 4 of 5: Phosphopantetheine adenylyltransferase, gene coaD (PG_0369), UniProt Q7MX47, EC 2.7.7.3
  (R)-4'-phosphopantetheine + ATP + H(+) = 3'-dephospho-CoA + diphosphate [RHEA:19801]
  Cofactors: Mg(2+)
  Location: Cytoplasm
  Evidence for the pathway: by sequence model
Step 5 of 5: Dephospho-CoA kinase, gene coaE (PG_0483), UniProt Q7MWV3, EC 2.7.1.24
  3'-dephospho-CoA + ATP = ADP + CoA + H(+) [RHEA:18245]
  Location: Cytoplasm
  Evidence for the pathway: by sequence model

Pathway: coenzyme A biosynthesis (cofactor biosynthesis) in Porphyromonas gingivalis (strain ATCC BAA-308 / W83).
